Category: Eukaryotic-type primase small subunit
Organism: Homo sapiens
Source: UniProt family, family

Members (2):
- PRIM1, PRIMPOL